Candidate Homo sapiens genes, from OCR of the figure and alias matching: HLA-DRB4, MPO, C3

Caption: Pathogenesis of anti-neutrophil cytoplasmic antibody-associated vasculitis. Infectious, genetic, and environmental risk factors (a) are implicated in exposing cytoplasmic proteins in the neutrophil (e.g., Proteinase 3 and Lysosome-associated membrane protein 2), and, following likely interaction with T- and B-lymphocytes, the subsequent development of autoantibodies. Autoantibodies may also be generated to an epitope that is complementary to the autoantigen, such as anti-sense Proteinase 3 (b), or via molecular mimicry, such as the bacterial adhesion molecule FimH. (c) A second hit, such as infection or loss of gene silencing, is often required to trigger disease. (d) Antineutrophil cytoplasmic antibodies induced neutrophil activation also activates the alternative complement pathway. (e) In addition to complement mediated microvascular injury, antineutrophil cytoplasmic antibodies also mediates endothelial damage by enhancing neutrophil-endothelial cell interactions and increasing neutrophil degranulation of cytotoxic agents and chemoattractants. PR3: Proteinase 3, LAMP-2: Lysosome-associated membrane protein 2, FimH: Subunit of enterobacterial fimbriae
Paper: Recent advances in anti-neutrophil cytoplasmic antibody-associated vasculitis. B. Lazarus, et al. Indian J Nephrol. 2016 Mar-Apr;26(2):86-96. PMC4795442, F1
Pathway figure: Pathogenesis of anti-neutrophil cytoplasmic antibody-associated vasculitis
